Anthocyanin biosynthesis (delphinidin 3-O-glucoside)

Organism: Oryza sativa
Source: Plant Reactome R-OSA-1119514; GO: anthocyanin-containing compound metabolic process (GO:0046283)

anthocyanin biosynthesis (delphinidin 3-O-glucoside)

Part of: Secondary metabolism

Steps in order:

Reaction 1: leucodelphinidin+O2+alpha-ketoglutarate->delphinidin+H2O+CO2+succinate
leucodelphinidin + O2 + 2OG -> delphinidin + H2O + CO2 + SUCCA
Compartment: cytosol
Catalyst: anthocyanidin dioxygenase, dioxygenase activity
Leucodelphinidin is converted into delphinidin by enzymatic activity of anthocyanin dioxygenase.
Where:
  leucodelphinidin = flavan-3,3',4,4',5,5',7-heptol
  2OG = 2-oxoglutarate(2-)
  SUCCA = succinate(2-)
  anthocyanidin dioxygenase = any of anthocyanidin dioxygenase (LOC_Os01g27490) (ANS1), anthocyanidin dioxygenase (LOC_Os06g42130) (ANS2)
References, PMID: 12828368
Followed by: step 2

Reaction 2: UDP-D-glucose+delphinidin->UDP+delphinidin-3-O-beta-D-glucoside
UDP-Glc + delphinidin -> UDP + delphinidin-3-O-beta-D-glucoside
Compartment: cytosol
Catalyst: anthocyanidin 3-O-glucosyltransferase, hexosyltransferase activity (EC 2.4.1)
Delphinidin is converted into delphinidin-3-O-beta-glucoside by enzymatic activity of anthocyanidin 3-O-glucosyltransferase.
Where:
  UDP-Glc = UDP-alpha-D-glucose(2-)
  anthocyanidin 3-O-glucosyltransferase = any of anthocyanidin 3-O-glucosyltransferase (LOC_OS06G09240.1), anthocyanidin 3-O-glucosyltransferase (LOC_OS07G05420.1)
References, PMID: 12828368

Genes (4): ANS1, ANS2, LOC_OS06G09240.1, LOC_OS07G05420.1